# Nav1.6 voltage-gated sodium channel complex, SCN1B-SCN2B variant
Organism: Homo sapiens
Complex Portal accession: CPX-8673
Assembly: Heterotrimer

Voltage-gated sodium (Nav) channel required for the initiation and transmission of electrical impulses and carries Na+ inward across an excitable membrane. SNCA8 channels are found primarily in the central nervous system.

Properties: The heterotrimeric channel consists of a single pore-forming alpha subunit, a non-covalently linked beta1 or beta3 subunit, and a covalently disulfide-linked beta2 or beta4 subunit. The alpha-subunit has 24 transmembrane segments organized into four domains, each of which contains 6 segments (S1-S6). The first four segments (S1-S4) of each domain form the voltage-sensor domain, and S5, S6 and the pore-loop between them form the central pore through which Na+ ions travel down their electrochemical gradient..The intracellular ends of the four pore-lining S6 helices form an activation gate at the intracellular surface of the membrane whilst the loop connecting domains III and IV forms an inactivation gate.

Gene Ontology: voltage-gated sodium channel complex (GO:0001518); membrane depolarization during action potential (GO:0086010); voltage-gated sodium channel activity (GO:0005248)

Components:
SCN2B (Sodium channel regulatory subunit beta-2, UniProt O60939), 1 copy
SCN1B (Sodium channel regulatory subunit beta-1, UniProt Q07699), 1 copy
SCN8A (Sodium channel protein type 8 subunit alpha, UniProt Q9UQD0), 1 copy

Disease: A disorder characterized by markedly delayed cognitive and motor development, attention deficit disorder, and cerebellar ataxia. Features include bilateral esophoria, strabismatic amblyopia, unsustained gaze evoked nystagmus on horizontal gaze, ataxic gait, dysmetria in the upper limbs and dysarthria, with normal strength, tone, and reflexes [MONDO:0013680].; A form of epilepsy characterized by frequent tonic seizures or spasms beginning in infancy with a specific EEG finding of suppression-burst patterns, characterized by high-voltage bursts alternating with almost flat suppression phases. Patients may progress to West syndrome, which is characterized by tonic spasms with clustering, arrest of psychomotor development, and hypsarrhythmia on EEG. DEE13 is a severe form consisting of early-onset seizures, features of autism, intellectual disability, ataxia, and sudden unexplained death in epilepsy.[MONDO:0100062].; A rare, genetic movement disorder characterized by autosomal dominant, adult-onset, slowly progressive, multifocal, cortical myoclonus. Patients present somatosensory-evoked, brief, jerky, involuntary movements in the face, arms and legs, associated in most of cases with sustained, multiple, sudden falls without loss of consciousness. Seizures or other neurological deficits, aside from mild cerebellar ataxia late in the course of the illness, are absent [MONDO:0013981].
Rhea reactions: RHEA:34963
Reactome: R-HSA-443632
PDB structures: 8FHD, 8GZ2
EMDB maps: EMD-29082, EMD-34387, EMD-34388
Evidence: physical interaction evidence used in manual assertion (ECO:0000353); wwpdb:8GZ1
References: PMID 22473783, PMID 22992729, PMID 36823201